Organism: Homo sapiens

Regulation collected from pathway and interaction resources:
- F2 (Prothrombin) activates [this gene product] [HPRD, SPIKE, Wang; PMID 9546612]
- AR (Androgen receptor) regulates transcription of [this gene product] [HTRIdb; PMID 20610535]
- CTNNB1 (Catenin beta-1) induces transcription of [this gene product] [TFactS; PMID 12782598]
- ETS1 (Protein C-ets-1) induces transcription of [this gene product] [RegNetwork, TRED, TRRUST, DoRothEA confidence A; PMID 10037697]
- GATA1 (Erythroid transcription factor) induces transcription of [this gene product] [TFactS, TRRUST, DoRothEA confidence D; PMID 10037697]
- Binding partners, no direction known: [this gene product] [HINT, HPRD; PMID 2184890, 2365049, 24115223, 7660355, 7913750, 7920263, 9515726, 9988734]; F13B [BioGRID, HINT, HPRD, Wang; PMID 8905624, 2491853]; FGG [HPRD, SPIKE; PMID 10828988, 8905624, 16189514]; HSPB1 [DIP, Lit-BM-17; PMID 7915282, 23397142]

Intercellular roles and location: extracellular, intracellular, secreted

Target: F13A1
Identifier: P00488
Protein name: Coagulation factor XIII A chain